MNXR191292: CYST II

Reaction: O-phospho-L-serine + hydrogen sulfide + H(+) = L-cysteine + phosphate
Mass and charge balanced.
EC numbers: 2.5.1.47 (cysteine synthase); 2.5.1.65 (O-phosphoserine sulfhydrylase)

The same reaction in each source database:
- BiGG CYST_II (CYST II): L-Cysteine + Phosphate = Hydrogen sulfide + O-Phospho-L-serine
- KEGG R07274 (O-phospho-L-serine:hydrogen-sulfide 2-amino-2-carboxyethyltransferase): O-Phospho-L-serine + Hydrogen sulfide <=> L-Cysteine + Orthophosphate
- MetaCyc 2.5.1.65-RXN: O-phospho-L-serine + hydrogen sulfide => L-cysteine + phosphate
- Rhea 10252: O-phospho-L-serine + hydrogen sulfide + H(+) = L-cysteine + phosphate
- SABIO-RK 7293: Hydrogen sulfide + O-Phospho-L-serine = Phosphate + L-Cysteine
- ModelSEED rxn05035 (O-phospho-L-serine:hydrogen-sulfide 2-amino-2-carboxyethyltransferase; 2-amino-2-carboxyethyltransferase; O-phospho-L-serine:hydrogen-sulfide; O-phosphoserine sulfhydrylase; O-phosphoserine(thiol)-lyase; R07274): H+ + H2S + phosphoserine = Phosphate + L-Cysteine
